Indole-3-acetaldoxime (cpd03466) in ModelSEED biochemistry

formula C10H10N2O, charge 0, mass 174.0

Formed in:
- Anthranilate <=> Indole-3-acetaldoxime (rxn00733)
- NADPH + O2 + L-Tryptophan <=> H2O + NADP + CO2 + H+ + Indole-3-acetaldoxime (rxn11697, EC 1.14.13.-)
Consumed in:
- Indole-3-acetaldoxime <=> Glucobrassicin (rxn03401)
- Indole-3-acetaldoxime <=> S-(Indolylmethylthiohydroximoyl)-L-cysteine (rxn11705)
- NADPH + O2 + H+ + L-Cysteine + Indole-3-acetaldoxime <=> 2 H2O + NADP + S-(Indolylmethylthiohydroximoyl)-L-cysteine (rxn12018, EC 1.14.-.-)